Dimethoate
Oryctolagus cuniculus, Comparative Toxicogenomics Database, MeSH D004117

Interactions in context:
- Dimethoate inhibits the reaction [ABCG2 protein results in increased secretion of bisbenzimide ethoxide trihydrochloride] (PMID 27288731)
